An enzyme

Reaction
  nitrogen + H2O + 2 ferricytochrome c = nitrous oxide + 2 ferrocytochrome c + 2 H+

Reactions in KEGG
  Nitrogen + 2 Ferricytochrome c + H2O <=> Nitrous oxide + 2 Ferrocytochrome c + 2 H+ (R02804)

Substrates
  nitrogen; H2O; ferricytochrome c

Products
  nitrous oxide; ferrocytochrome c; H+

Pathways
  Nitrogen metabolism (map00910)
  Metabolic pathways (map01100)
  Microbial metabolism in diverse environments (map01120)
  Nitrogen cycle (map01310)

This enzyme is nitrous-oxide reductase.
EC 1.7.2.4
Class: Oxidoreductases > Acting on other nitrogenous compounds as donors > With a cytochrome as acceptor
Systematic name: nitrogen:cytochrome c oxidoreductase (N2O-forming)
Also called: nitrous oxide reductase; N2O reductase; nitrogen:(acceptor) oxidoreductase (N2O-forming)

Comment
  The reaction is observed only in the direction of nitrous oxide reduction. Contains the mixed-valent dinuclear CuA species at the electron entry site of the enzyme, and the tetranuclear Cu-Z centre in the active site. In Paracoccus pantotrophus, the electron donor is cytochrome c552.

Orthologs
  nitrous-oxide reductase (nosZ, K00376)

History
  EC 1.7.2.4 created 1989 as EC 1.7.99.6, modified 1999, transferred 2011 to EC 1.7.2.4

References
  Coyle CL et al. Nitrous oxide reductase from denitrifying Pseudomonas perfectomarina. Purification and properties of a novel multicopper enzyme. Eur J Biochem 153:459-67 (1985) PMID:3000778
  Zumft WG and Kroneck PM. Respiratory transformation of nitrous oxide (N2O) to dinitrogen by Bacteria and Archaea. Adv Microb Physiol 52:107-227 (2007) PMID:17027372
  Dell'Acqua S et al. A new CuZ active form in the catalytic reduction of N(2)O by nitrous oxide reductase from Pseudomonas nautica. J Biol Inorg Chem 15:967-76 (2010) PMID:20422435
